Ngfr (MGI:MGI:97323)
Organism: Mus musculus
Type: Gene Ontology causal activity model

Annotated activities:
- Ngfr has death receptor activity [direct assay: PMID 10764727]
- Ngfr acts causally upstream of or within hair follicle morphogenesis [mutant phenotype: PMID 10588868]
- Ngfr acts causally upstream of or within negative regulation of fibroblast growth factor receptor signaling pathway [mutant phenotype: PMID 10588868]
- Ngfr acts causally upstream of or within positive regulation of fibroblast proliferation [mutant phenotype: PMID 10588868]
- Ngfr acts causally upstream of or within axon guidance [mutant phenotype: PMID 11978834]
- Ngfr acts causally upstream of or within central nervous system development [mutant phenotype: PMID 11978834]
- Ngfr acts causally upstream of or within positive regulation of odontogenesis of dentin-containing tooth [mutant phenotype: PMID 9268129]
- Ngfr acts causally upstream of or within skin development (results in development of limb skin) [mutant phenotype: PMID 1317267]
- Ngfr acts causally upstream of or within regulation of gene expression (occurs in fibroblast; occurs in hair follicle; input Fgfr2) [mutant phenotype: PMID 10588868]
- Ngfr acts causally upstream of or within detection of temperature stimulus (occurs in limb skin) [mutant phenotype: PMID 1317267]
- Ngfr acts causally upstream of or within nerve development (results in development of limb skin) [mutant phenotype: PMID 1317267]
- Ngfr acts causally upstream of or within positive regulation of apoptotic signaling pathway [direct assay: PMID 10764727]
- Ngfr acts causally upstream of or within negative regulation of hair follicle development [mutant phenotype: PMID 10588868]
- Ngfr has nerve growth factor binding [direct assay: PMID 1317267]
- Ngfr has protein binding; input Zfp369 [physical interaction: PMID 11750124]
- Ngfr has protein binding; input Ndn; occurs in dorsal root ganglion [physical interaction: PMID 16049186]
- Ngfr has protein binding; input Ndn; occurs in spinal cord [physical interaction: PMID 16049186]
- Ngfr has protein binding; input Ntrk1; occurs in spinal cord [physical interaction: PMID 16049186]
- Ngfr has protein binding; input Ntrk1; occurs in dorsal root ganglion [physical interaction: PMID 16049186]
Other statements:
- Ngfr (located in cell-cell junction) [direct assay: PMID 21300049]
- Ngfr (located in cytoplasm) [direct assay: PMID 25433207]
- Ngfr (located in plasma membrane (part of midgut)) [direct assay: PMID 10536054]
- Ngfr (located in postsynaptic density) [direct assay: PMID 24069373]